Compound: n-Propyl carbamate
KEGG compound C19514

[Properties]
Formula: C4H9NO2
Exact mass: 103.0633
Mol weight: 103.1198

[Cross-references]
CAS: 627-12-3
PubChem: 124490186
ChEBI: 82526
